A biochemical reaction

## Equation
L-Lysine 1,6-lactam + H2O <=> L-Lysine

## Compounds
H2O (C00001, H2O)
L-Lysine (C00047, C6H14N2O2)
L-Lysine 1,6-lactam (C02837, C6H12N2O)

## Substrate-product pairs
L-Lysine / L-Lysine 1,6-lactam (RC00304)

This reaction is L-lysine-1,6-lactam lactamhydrolase.
KEGG reaction R00463

## Enzymes
L-lysine-lactamase (EC 3.5.2.11)

## Cross-references
RHEA: 21391
